Causal activity model. Organism: Danio rerio.

1. activity of mchr2b [mutant phenotype: PMID 33301440]
   occurs in: melanocyte [PMID 33301440]
   is causally upstream of or within step 2 (melanosome localization) [mutant phenotype: PMID 33301440]
2. melanosome localization
   occurs in: melanocyte [PMID 33301440]
   is causally upstream of or within step 3 (background adaptation) [mutant phenotype: PMID 33301440]
3. background adaptation
   occurs in: integument [PMID 33301440]

Gene products: mchr2b

Model: melanocyte background adaptation enabled by mchr2b Drer